EC 1.1.1.21, aldehyde reductase (SABIO-RK enzyme)
Other names: alditol:NAD(P)+ 1-oxidoreductase; aldose reductase; polyol dehydrogenase (NADP+); ALR2; alditol:NADP+ oxidoreductase; alditol:NADP+ 1-oxidoreductase; NADPH-aldopentose reductase; NADPH-aldose reductase
Class: Oxidoreductases > Acting on the CH-OH group of donors > With NAD(+) or NADP(+) as acceptor

Reactions measured:
- Ethanol + NADP+ <-> H+ + NADPH + Acetaldehyde
- NAD+ + Alditol <-> NADH + H+ + Aldose
- NADP+ + Glycolate <-> H+ + NADPH + Glyoxylate
- NADP+ + Alditol <-> H+ + NADPH + Aldose
- NADP+ + Glycerol <-> H+ + NADPH + D-Glyceraldehyde
- NAD+ + Lactaldehyde <-> NADH + H+ + Methylglyoxal
- NADP+ + 1,2-Propanediol <-> H+ + NADPH + Lactaldehyde
- H2O + NADP+ + Succinate semialdehyde <-> H+ + NADPH + Succinate
- NADP+ + sn-Glycerol 3-phosphate <-> D-Glyceraldehyde 3-phosphate + H+ + NADPH
- NAD+ + Glycerol <-> NADH + H+ + D-Glyceraldehyde
- NADP+ + Glycerol <-> H+ + NADPH + Dihydroxyacetone
- NADH + H+ + D-Galactose <-> NAD+ + Galactitol
- H+ + NADPH + D-Galactose <-> NADP+ + Galactitol
- NADP+ + Xylitol <-> H+ + NADPH + D-Xylose
- NADP+ + L-Gulonate <-> H+ + NADPH + D-Glucuronate
- NAD+ + L-Arabitol <-> NADH + H+ + L-Arabinose
- NADP+ + L-Arabitol <-> H+ + NADPH + L-Arabinose
- NAD+ + Benzyl alcohol <-> NADH + H+ + Benzaldehyde
- NADP+ + D-Sorbitol <-> H+ + NADPH + alpha-D-Glucose
- NADP+ + 1,2-Propanediol <-> H+ + NADPH + L-Lactaldehyde
- NAD+ + 1-Propanol <-> NADH + H+ + Propanal
- NADP+ + 5alpha-Androstane-3alpha-ol-17-one <-> H+ + NADPH + 5alpha-Androstane-3,17-dione
- H+ + NADPH + Methylglyoxal <-> NADP+ + Hydroxyacetone
- NADP+ + Indole-3-ethanol <-> H+ + NADPH + Indole-3-acetaldehyde
- NADP+ + L-Gulono-1,4-lactone <-> H+ + NADPH + D-Glucurono-3,6-lactone
- NADH + H+ + Butanal <-> NAD+ + 1-Butanol
- H+ + NADPH + Butanal <-> NADP+ + 1-Butanol
- NADP+ + 2-Propen-1-ol <-> H+ + NADPH + Acrolein
- NAD+ + alpha-Hydroxy-p-xylene <-> NADH + H+ + p-Tolualdehyde
- NAD+ + 3-Methylbenzyl alcohol <-> NADH + H+ + 3-Methylbenzaldehyde
- NADP+ + sn-Glycerol 1-phosphate <-> Glycerone phosphate + H+ + NADPH
- NADP+ + 3-Methylbutanol <-> H+ + NADPH + 3-Methylbutanal
- NADH + H+ + D-Xylose <-> NAD+ + Xylitol
- NADP+ + Mannitol <-> H+ + NADPH + D-Fructose
- H+ + NADPH + 4-Cyanobenzaldehyde <-> NADP+ + 4-Cyanobenzyl alcohol
- H+ + NADPH + 3-Pyridinecarboxaldehyde <-> NADP+ + 3-Pyridinemethanol
- H+ + NADPH + Benzaldehyde <-> NADP+ + Benzyl alcohol
- H+ + NADPH + D-Erythrose <-> NADP+ + Erythritol
- H+ + NADPH + Glyceraldehyde <-> NADP+ + Glycerol
- H+ + NADPH + D-Ribose <-> NADP+ + Ribitol
- H+ + NADPH + Glycolaldehyde <-> NADP+ + Glycol
- H+ + NADPH + m-Nitrobenzaldehyde <-> NADP+ + m-Nitrobenzyl alcohol
- H+ + NADPH + o-Nitrobenzaldehyde <-> NADP+ + o-Nitrobenzyl alcohol
- H+ + NADPH + p-Nitrobenzaldehyde <-> NADP+ + p-Nitrobenzyl alcohol
- NADH + H+ + Glyceraldehyde <-> NAD+ + Glycerol
- H+ + NADPH + Propanal <-> NADP+ + 1-Propanol
- H+ + NADPH + Pyridine-3-aldehyde <-> NADP+ + 3-Pyridinemethanol
- H+ + NADPH + Glucose <-> NADP+ + Sorbitol
- H+ + NADPH + 3-Chlorobenzaldehyde <-> NADP+ + 3-Chlorobenzyl alcohol
- H+ + NADPH + 3-Methoxybenzaldehyde <-> NADP+ + 3-Methoxybenzyl alcohol
- H+ + NADPH + 4-Hydroxyphenylacetaldehyde <-> NADP+ + 4-Hydroxyphenylethanol
- H+ + NADPH + 4-Hydroxyphenylglycolaldehyde <-> NADP+ + 4-Hydroxyphenylethyl alcohol
- H+ + NADPH + 4-Methoxybenzaldehyde <-> NADP+ + 4-Methoxybenzyl alcohol
- NAD+ + 1-Pentanol <-> NADH + H+ + 1-Pentanal
- NADH + H+ + m-Nitrobenzaldehyde <-> NAD+ + m-Nitrobenzyl alcohol
- NAD+ + 1-Hexanol <-> NADH + H+ + Hexanal
- H+ + NADPH + D-Fucose <-> NADP+ + D-Fucitol
- H+ + NADPH + D-Mannose <-> NADP+ + Mannitol
- H+ + NADPH + L-Idose <-> NADP+ + L-Iditol
- H+ + NADPH + D-Lyxose <-> NADP+ + D-Arabitol
- H+ + NADPH + 2-Deoxy-D-glucose <-> NADP+ + 2-Deoxy-D-sorbitol
- H+ + NADPH + 2-Deoxy-D-ribose <-> NADP+ + 2-Deoxy-D-ribitol
- H+ + NADPH + 2-Deoxy-D-galactose <-> NADP+ + 2-Deoxy-D-galacitol
- H+ + NADPH + 1-Pentanal <-> NADP+ + 1-Pentanol
- H+ + NADPH + Hexanal <-> NADP+ + 1-Hexanol
- NADH + H+ + D-Fucose <-> NAD+ + Fucitol
- NADH + H+ + D-Ribose <-> NAD+ + Ribitol
- NADH + H+ + L-Idose <-> NAD+ + Idositol
- NADH + H+ + D-Mannose <-> NAD+ + D-Mannitol
- NADH + H+ + D-Erythrose <-> NAD+ + D-Erythrol
- NADH + H+ + 2-Deoxy-D-glucose <-> NAD+ + 2-Deoxy-D-sorbitol
- NADH + H+ + 2-Deoxy-D-galactose <-> NAD+ + 2-Deoxy-D-galacitol
- H+ + NADPH + L-Lyxose <-> NADP+ + L-Arabitol
- NADH + H+ + L-Lyxose <-> NAD+ + L-Arabitol
- H+ + NADPH + D-Glucose <-> NADP+ + D-Sorbitol
- NADH + H+ + D-Glucose <-> NAD+ + D-Sorbitol
- NADH + H+ + D-Lyxose <-> NAD+ + D-Arabitol
- H+ + NADPH + Dimethylglyoxal <-> NADP+ + Acetoin
- NADP+ + Lactaldehyde <-> H+ + NADPH + Methylglyoxal
- NADH + H+ + Methylglyoxal <-> NAD+ + Hydroxyacetone
- NADH + H+ + Acrolein <-> NAD+ + 2-Propen-1-ol
- H+ + NADPH + Glyoxal <-> NADP+ + Glycolaldehyde
- H+ + NADPH + D-Galacturonate <-> NADP+ + L-Galactonate
- H+ + NADPH + Phenylglyoxal <-> NADP+ + 2-Hydroxyacetophenone
- H+ + NADPH + Ethyl 3-oxobutanoate <-> NADP+ + Ethyl 3-hydroxybutanoate
- H+ + NADPH + L-Glyceraldehyde <-> NADP+ + Glycerol
- H+ + NADPH + Cyclohexan-1,2-dione <-> NADP+ + 2-Hydroxycyclohexanone
- H+ + NADPH + Heptanal <-> NADP+ + Heptanol
- H+ + NADPH + 2-Methylbutanal <-> NADP+ + 2-Methylbutanol
- H+ + NADPH + L-Xylose <-> NADP+ + Xylitol
- H+ + NADPH + 9-cis-Retinal <-> NADP+ + 9-cis-Retinol
- H+ + NADPH + 2-Fluoro-D-glucose <-> NADP+ + 2-Fluoro-D-sorbitol
- H+ + NADPH + 6-Deoxy-D-glucose <-> NADP+ + 6-Deoxy-D-sorbitol
- H+ + NADPH + 6-Fluoro-D-glucose <-> NADP+ + 6-Fluoro-D-sorbitol
- H+ + NADPH + 4-Fluoro-D-glucose <-> NADP+ + 4-Fluoro-D-sorbitol
- H+ + NADPH + 3-Fluoro-D-glucose <-> NADP+ + 3-Fluoro-D-sorbitol
- H+ + NADPH + 5-Thio-D-glucose <-> NADP+ + 5-Thio-D-sorbitol
- H+ + NADPH + D-Lactaldehyde <-> NADP+ + 1,2-Propanediol
- H+ + NADPH + 20alpha-Isocorticosterone <-> Unknown + NADP+
- H+ + NADPH + Hydroxyacetone <-> NADP+ + 1,2-Propanediol
- H+ + NADPH + Glyceraldehyde 3-phosphate <-> NADP+ + sn-Glycerol 3-phosphate
- H+ + NADPH + 20alpha-Isocortisol <-> Unknown + NADP+
- NADH + H+ + m-Fluorobenzaldehyde <-> NAD+ + m-Fluorobenzyl alcohol
- NADH + H+ + 3-Bromobenzaldehyde <-> NAD+ + 3-Bromobenzyl alcohol
- NADH + H+ + 4-Cyanobenzaldehyde <-> NAD+ + 4-Cyanobenzyl alcohol
- NADH + H+ + 3-Cyanobenzaldehyde <-> NAD+ + 3-Cyanobenzyl alcohol
- NADH + H+ + 4-Chlorobenzaldehyde <-> NAD+ + p-Chlorobenzyl alcohol
- H+ + NADPH + m-Fluorobenzaldehyde <-> NADP+ + m-Fluorobenzyl alcohol
- NADH + H+ + 4-Fluorobenzaldehyde <-> NAD+ + p-Fluorobenzyl alcohol
- NADH + H+ + 3-Chlorobenzaldehyde <-> NAD+ + 3-Chlorobenzyl alcohol
- H+ + NADPH + 2-Chlorobenzaldehyde <-> NADP+ + 2-Chlorobenzyl alcohol
- H+ + NADPH + 4-Methylphenylglyoxal <-> NADP+ + 4-Methylbenzoyl methanol
- H+ + NADPH + 4-Chlorobenzaldehyde <-> NADP+ + p-Chlorobenzyl alcohol
- H+ + NADPH + 3-Methylbenzaldehyde <-> NADP+ + 3-Methylbenzyl alcohol
- H+ + NADPH + 3-Cyanobenzaldehyde <-> NADP+ + 3-Cyanobenzyl alcohol
- H+ + NADPH + 2,4-Dimethylphenylglyoxal <-> NADP+ + 2,4-Dimethylbenzoyl methanol
- H+ + NADPH + 2,3-Diketo-D-glucose <-> Unknown + NADP+
- H+ + NADPH + 2-Methylpropanal <-> NADP+ + Isobutanol
- H+ + NADPH + 3-Bromobenzaldehyde <-> NADP+ + 3-Bromobenzyl alcohol
- H+ + NADPH + 2-Ethylbutanal <-> NADP+ + 2-Ethylbutanol
- H+ + NADPH + 4-Fluorobenzaldehyde <-> NADP+ + p-Fluorobenzyl alcohol
- NADH + H+ + 4-Methoxybenzaldehyde <-> NAD+ + 4-Methoxybenzyl alcohol
- H+ + NADPH + 4-Chlorophenylglyoxal <-> NADP+ + 4-Chlorobenzoyl methanol
- H+ + NADPH + p-Tolualdehyde <-> NADP+ + alpha-Hydroxy-p-xylene
- H+ + NADPH + Phenylacetaldehyde <-> NADP+ + Phenylethyl alcohol
- H+ + NADPH + 4-Bromophenylglyoxal <-> NADP+ + 4-Bromobenzoyl methanol
- H+ + NADPH + D-Allose <-> NADP+ + D-Allitol
- NADH + H+ + 4-Bromobenzaldehyde <-> NAD+ + 4-Bromobenzyl alcohol
- H+ + NADPH + 4-Methoxyphenylglyoxal <-> NADP+ + 4-Methoxybenzoyl methanol
- H+ + NADPH + Nonanal <-> NADP+ + 1-Nonanol
- NADH + H+ + 3-Methoxybenzaldehyde <-> NAD+ + 3-Methoxybenzyl alcohol
- H+ + NADPH + 4-Benzoyloxyphenylglyoxal <-> NADP+ + 4-Benzoyloxybenzoyl methanol
- H+ + NADPH + 2,2-Dimethylpropanal <-> NADP+ + 2,2-Dimethylpropanol
- H+ + NADPH + 2-Naphthaldehyde <-> NADP+ + (2-Naphthyl)methanol
- H+ + NADPH + 4-Hydroxy-2-nonenal <-> NADP+ + 4-Hydroxynonenol
- H+ + NADPH + Formaldehyde <-> Methanol + NADP+
- H+ + NADPH + 1-Octanal <-> NADP+ + 1-Octanol
- H+ + NADPH + 2,4,6-Trimethylphenylglyoxal <-> NADP+ + 2,4,6-Trimethylbenzoyl methanol
- H+ + NADPH + 2-Keto-D-allose <-> Unknown + NADP+
- H+ + NADPH + 2-Methylpentanal <-> NADP+ + 2-Methylpentanol
- H+ + NADPH + 4-Bromobenzaldehyde <-> NADP+ + 4-Bromobenzyl alcohol
- H+ + NADPH + 3-Methoxyphenylglyoxal <-> NADP+ + 3-Methoxybenzoyl methanol
- H+ + NADPH + 4-Phenylphenylglyoxal <-> NADP+ + 4-Phenylbenzoyl methanol
- H+ + NADPH + Pyridine-2-aldehyde <-> NADP+ + 2-Pyridinylmethanol
- H+ + NADPH + D-Xylosone <-> Unknown + NADP+
- H+ + NADPH + Glucosone <-> Unknown + NADP+
- H+ + NADPH + 1-Naphthaldehyde <-> NADP+ + 1-Hydroxymethylnaphthalene
- H+ + NADPH + 3-O-Methyl-D-glucose <-> NADP+ + 3-O-Methyl-D-sorbitol
- H+ + NADPH + Malondialdehyde <-> NADP+ + 3-Hydroxypropanal
- H+ + NADPH + Pyridine-4-aldehyde <-> NADP+ + 4-Pyridinemethanol
- NADP+ + Gulonate <-> H+ + NADPH + Glucuronate
- H+ + NADPH + D-Arabinose <-> NADP+ + D-Arabitol
- H+ + NADPH + (S)-all-trans-4-Hydroxyretinal <-> NADP+ + (S)-all-trans-4-Hydroxyretinol
- NADH + H+ + p-Nitrobenzaldehyde <-> NAD+ + p-Nitrobenzyl alcohol
- H+ + NADPH + 4-Carboxybenzaldehyde <-> NADP+ + 4-Carboxybenzyl alcohol
- NADP+ + L-Lactaldehyde <-> H+ + NADPH + Methylglyoxal
- 2 H+ + 2 NADPH + Dimethylglyoxal <-> 2 NADP+ + 2,3-Butanediol
- H+ + NADPH + 2-Benzoylpyridine <-> NADP+ + Phenyl(pyridin-2-yl)methanol
- H+ + NADPH + 9,10-Phenanthroquinone <-> NADP+ + Phenanthrene-9,10-diol
- NADPH + 1-Palmitoyl-2-(5-oxovaleroyl)-sn-glycero-3-phosphatidylcholine <-> NAD+ + 1-Palmitoyl-2-(5-hydroxyvaleroyl)-sn-glycero-3-phosphatidylcholine
- NADP+ + Aldose reductase <-> Enzyme-NADP+ complex
- NADPH + Aldose reductase <-> Enzyme-NADPH complex
- H+ + NADPH + 3-Glutathionyl-4-hydroxynonanal <-> NADP+ + 3-Glutathionyl-1,4-dihydroxynonane